Curated chemical-gene interactions, Comparative Toxicogenomics Database
Organism: Mus musculus

The compound results in increased phosphorylation of protein:
- Akt1, Mtor, Pik3r1 (PMID 38180513)
- Stat3 (PMID 28739487)

The compound results in decreased expression of protein:
- Gcm1, Pecam1, Slc16a1, Slc16a4 (PMID 38180513)

The compound results in increased expression of mRNA:
- Abca1 (PMID 18356535)
- Il6 (PMID 28739487)
- Star (PMID 23362264)

The compound results in increased expression of protein:
- Cdh1 (PMID 38180513)
- Star (PMID 23362264)

The compound results in decreased expression of mRNA:
- Nos2, Nos3 (PMID 17873880)

The compound results in increased secretion of protein:
- Il6 (PMID 28739487)

Interactions in context:
- Docosahexaenoic Acids inhibits the reaction [the compound results in increased expression of ABCA1 mRNA] (PMID 18356535)
- Linoleic Acid inhibits the reaction [the compound results in increased expression of ABCA1 mRNA] (PMID 18356535)
- Oleic Acid inhibits the reaction [the compound results in increased expression of ABCA1 mRNA] (PMID 18356535)
- the compound promotes the reaction [[Bucladesine co-treated with APOA1 protein] results in increased secretion of Cholesterol] (PMID 20083572)
- the compound promotes the reaction [STAR protein promotes the reaction [[Bucladesine co-treated with APOA1 protein] results in increased secretion of Cholesterol]] (PMID 20083572)
- CYP7B1 gene mutant form results in increased abundance of the compound (PMID 10748047)
- CYP7B1 protein results in increased metabolism of the compound (PMID 10748047)
- ESR1 protein affects the reaction [the compound results in decreased expression of NOS2 mRNA] (PMID 17873880)
- ESR1 protein affects the reaction [the compound results in decreased expression of NOS3 mRNA] (PMID 17873880)
- ESR1 protein affects the susceptibility to the compound (PMID 17873880)
- ESR2 protein affects the reaction [the compound results in decreased expression of NOS2 mRNA] (PMID 17873880)
- ESR2 protein affects the reaction [the compound results in decreased expression of NOS3 mRNA] (PMID 17873880)
- ESR2 protein affects the susceptibility to the compound (PMID 17873880)
- Acetylcysteine inhibits the reaction [the compound results in increased expression of IL6 mRNA] (PMID 28739487)
- Acetylcysteine inhibits the reaction [the compound results in increased secretion of IL6 protein] (PMID 28739487)
- IL6 protein affects the reaction [the compound results in increased phosphorylation of STAT3 protein] (PMID 28739487)
- stattic inhibits the reaction [the compound results in increased expression of IL6 mRNA] (PMID 28739487)
- stattic inhibits the reaction [the compound results in increased secretion of IL6 protein] (PMID 28739487)
- LIPE protein promotes the reaction [the compound results in increased expression of STAR mRNA] (PMID 23362264)
- LIPE protein promotes the reaction [the compound results in increased expression of STAR protein] (PMID 23362264)
- the compound inhibits the reaction [Estradiol results in increased expression of NOS2 mRNA] (PMID 17873880)
- the compound inhibits the reaction [Estradiol results in increased expression of NOS3 mRNA] (PMID 17873880)
- NPC1 protein affects the abundance of the compound (PMID 18483620)
- Acetylcysteine inhibits the reaction [the compound results in increased phosphorylation of STAT3 protein] (PMID 28739487)
- stattic inhibits the reaction [the compound results in increased phosphorylation of STAT3 protein] (PMID 28739487)

Effects on cell and tissue processes:
- the compound results in decreased cell-cell fusion, in Placenta, Trophoblasts (PMID 38180513)
- the compound results in decreased cell population proliferation, in Microglia, Cell Line, Transformed (PMID 28739487)
- the compound results in increased cellular senescence, in Microglia, Cell Line, Transformed (PMID 28739487)
- Acetylcysteine inhibits the reaction [the compound results in increased cellular senescence], in Microglia, Cell Line, Transformed (PMID 28739487)
- IL6 protein affects the reaction [the compound results in increased cellular senescence], in Microglia, Cell Line, Transformed (PMID 28739487)
- stattic inhibits the reaction [the compound results in increased cellular senescence], in Microglia, Cell Line, Transformed (PMID 28739487)
- the compound results in increased reactive oxygen species biosynthetic process, in Microglia, Cell Line, Transformed (PMID 28739487)
- Acetylcysteine inhibits the reaction [the compound results in increased reactive oxygen species biosynthetic process], in Microglia, Cell Line, Transformed (PMID 28739487)
- the compound results in decreased syncytiotrophoblast cell differentiation involved in labyrinthine layer development, in Placenta, Trophoblasts (PMID 38180513)

Compound: 27-hydroxycholesterol (MeSH C076996)
